Organism: Escherichia coli
Category: Protein

Description
The mannitol uptake operon is a bicistronic operon consisting of the genes mtlA and mtlD. The transcription of this operon is activated by the binding of CRP-cAMP DNA-binding transcriptional dual regulator to either : -261.5, -219.5, -175.5, -102.5 or -58.5. The transcription of this operon is repressed by either the binding of Cra (Cra DNA-binding transcriptional dual regulator) to -22.5 or the binding of Fis DNA-binding transcriptional dual regulator to the 137 bp site.

Reactions and transport
1. Catabolite repressor/activator (cra) => Catabolite repressor/activator (cra) (the change is not specified)

Proteins
Catabolite repressor/activator (cra, P0ACP1)

Pathway: Operon: Mannitol Uptake Inactivation (SMP0002233, PW002301)